Afatinib
Mus musculus, Comparative Toxicogenomics Database, MeSH D000077716

Effects on cell and tissue processes:
- Afatinib results in increased positive regulation of cell death, in Mammary Glands, Animal, Cells, Cultured (PMID 25330770)
